CBF1 regulon
Candida albicans SC5314, YEASTRACT+

Systematic name: C4_06580W_A
Product: Cbf1p
Targets: 1122 genes: 1122 with DNA binding evidence, 0 with expression evidence, 0 with both
Sign: positive means that the factor raises the gene's expression

ChIP (direct evidence; PMID 20008550). Strain SC5314. Condition: Control. Genes bound (1):
RPL11

Chip-on-chip (direct evidence; Lavoie 2010, PMID 20231876). Strain SC5314. Condition: Control. Genes bound (1122):
AAF1, AAP1, AAT1, ABP1, ABZ1, ACF2, ACO2, ACP1, ADA2, ADAEC, ADE2, ADE4, ADH1, ADO1, ADP1, AGC1, AGP2, AGP3, AHR1, ALG11, ALG2, ALG5, ALG6, ALO1, ALP1,
ALS3, ALS7, AMO2, ANP1, ANT1, AOX1, AOX2, APA2, APC1, APN2, ARC1, ARC18, ARF2, ARG2, ARO80, ARP4, ASK1, ASM3, ASN1, ASR3, ATG1, ATG9, ATM1, ATP1, ATP7,
ATS1, AVT1, AVT7, BCY1, BDF1, BLM3, BMS1, BMT9, BNI4, BPH1, BRE1, BRN1, BRO1, BUB1, BUB3, BUD14, BUD2, BUD20, BUD23, BUD7, C1_00790W_A, C1_00810W_A, C1_00820W_A, C1_00860W_A, GEM1,
C1_01090C_A, C1_01210W_A, C1_01490W_A, C1_01750W_A, C1_02090C_A, C1_02100W_A, TCB3, C1_03410W_A, C1_03470C_A, C1_03870C_A, C1_03920C_A, C1_03990W_A, C1_04030W_A, C1_04180W_A, C1_04200C_A, C1_04220C_A, C1_04490W_A, C1_04530C_A, C1_04600C_A, C1_04930C_A, C1_04940C_A, C1_05150C_A, C1_05160C_A, C1_05370C_A, C1_05440C_A,
C1_05520W_A, C1_05900W_A, C1_05920W_A, C1_05930C_A, QCR10, SKY1, C1_06350W_A, C1_06360W_A, C1_06480C_A, C1_06500W_A, C1_06510C_A, C1_06530C_A, C1_06540C_A, C1_06560W_A, C1_06670W_A, C1_06770W_A, C1_06800W_A, C1_06890C_A, C1_07060C_A, C1_07210C_A, C1_07220W_A, C1_07360W_A, C1_07480C_A, C1_07530W_A, C1_07590C_A,
C1_07640C_A, C1_07650W_A, C1_07780W_A, C1_07980C_A, C1_07990C_A, C1_08240C_A, C1_08610C_A, C1_09280W_A, C1_09300C_A, C1_09340C_A, EFR3, C1_09540W_A, RFA3, C1_09980C_A, HNV1, C1_10060C_A, C1_10310W_A, C1_10320W_A, C1_10420C_A, GPC1, C1_10520W_A, C1_10560C_A, C1_10630C_A, TCB1, C1_10690W_A,
C1_10810W_A, C1_11010C_A, C1_11080W_A, C1_11090C_A, C1_11100W_A, C1_11200W_A, C1_11250W_A, C1_11270W_A, C1_11280W_A, C1_11290W_A, C1_11320C_A, C1_11430W_A, C1_11620W_A, C1_11770C_A, C1_11790W_A, C1_11860W_A, C1_12140W_A, C1_12400C_A, C1_12690C_A, C1_12700W_A, C1_12720C_A, C1_12740W_A, C1_12900W_A, C1_12920C_A, C1_13010W_A,
C1_13030C_A, C1_13430C_A, SMF13, C1_14090W_A, C1_14190C_A, C1_14200W_A, C1_14630C_A, PRP18, C2_00390C_A, C2_00400C_A, C2_01220W_A, NRI1, C2_01680C_A, C2_01690W_A, C2_01740C_A, C2_01750C_A, C2_01920C_A, C2_01930C_A, C2_01960C_A, C2_02090W_A, C2_02170W_A, ZRT3, C2_02230C_A, C2_02260W_A, C2_02520W_A,
C2_02580W_A, SDH8, C2_03150C_A, C2_03420C_A, C2_03530W_A, C2_03800C_A, C2_03950W_A, C2_04180C_A, RIM111, C2_04730W_A, C2_04740C_A, C2_04750W_A, C2_05400W_A, C2_05410W_A, C2_05570C_A, C2_05580W_A, C2_05640W_A, C2_05710C_A, OSH4, C2_05800C_A, C2_05810W_A, C2_06320W_A, CIS302, SKY2, C2_06740W_A,
C2_06780C_A, C2_06850W_A, C2_07080C_A, C2_07140W_A, C2_07370W_A, C2_07630C_A, C2_07640W_A, C2_08260W_A, C2_08380C_A, C2_08390W_A, C2_08420W_A, IRF1, C2_08910C_A, C2_08950W_A, C2_09000C_A, C2_09070C_A, C2_09110C_A, C2_09180W_A, C2_09240C_A, C2_09250W_A, C2_09280C_A, C2_09290W_A, C2_09340W_A, C2_09710C_A, COE1,
C2_09880C_A, C2_09910C_A, C2_09930W_A, C2_09970C_A, C2_09980W_A, C2_10060C_A, C2_10070W_A, MET32, C2_10470C_A, C2_10680W_A, C2_10700C_A, C3_00310C_A, EIS1, C3_00990C_A, C3_01070C_A, C3_01100W_A, C3_01150C_A, C3_01210C_A, C3_01220W_A, C3_01310W_A, C3_01420C_A, C3_01430W_A, C3_01520C_A, C3_01540W_A, C3_01560W_A,
C3_01680C_A, C3_01790C_A, C3_01800C_A, C3_01820W_A, C3_01900C_A, PMP3, C3_01970C_A, C3_02120W_A, C3_02290W_A, C3_02410C_A, C3_02660W_A, C3_02690C_A, C3_02710W_A, C3_02720W_A, C3_02840W_A, C3_02910W_A, C3_02920W_A, C3_03150W_A, C3_03230C_A, C3_03370C_A, C3_03380W_A, C3_03410C_A, C3_03510C_A, QCR6, C3_04350C_A,
C3_04360W_A, C3_04510W_A, C3_04540C_A, C3_04800C_A, C3_04810C_A, C3_05090C_A, C3_05160C_A, C3_05300C_A, C3_05330C_A, C3_05360C_A, C3_05380W_A, RTK1, C3_05440C_A, C3_05450C_A, C3_05460W_A, C3_05550C_A, C3_05750C_A, C3_05990C_A, C3_06110C_A, C3_06140W_A, C3_06490W_A, C3_06550C_A, C3_06560W_A, C3_06600C_A, C3_06610W_A,
C3_06800C_A, C3_06860C_A, C3_07350W_A, C4_00210W_A, C4_00330C_A, C4_00460C_A, C4_00700C_A, C4_00710W_A, C4_00750C_A, YPP1, C4_00820W_A, C4_00910C_A, C4_00920C_A, C4_01090C_A, C4_01240C_A, C4_01560C_A, C4_01710C_A, C4_01960C_A, C4_01970W_A, C4_02620C_A, C4_02720C_A, C4_02740W_A, C4_02930W_A, C4_03050C_A, C4_03290W_A,
C4_03320W_A, C4_03920W_A, C4_03950C_A, C4_03990C_A, C4_04120C_A, C4_04270W_A, C4_04330C_A, C4_04390W_A, SAK1, C4_04560C_A, C4_04620C_A, C4_04870C_A, C4_05360C_A, C4_05400C_A, C4_05440C_A, C4_05580C_A, C4_05590W_A, C4_05740C_A, C4_05790W_A, C4_05870C_A, C4_05890W_A, TCA17, C4_06470W_A, C4_06660W_A, C4_06670W_A,
C4_06710W_A, C4_07020C_A, C4_07130W_A, C4_07150W_A, C5_01050C_A, C5_01090C_A, C5_01530C_A, C5_01540W_A, C5_01590W_A, C5_02200W_A, C5_02320C_A, C5_02480W_A, C5_02560C_A, C5_02640W_A, C5_03210C_A, C5_03260C_A, C5_03480C_A, C5_03550W_A, C5_03810C_A, C5_04050W_A, C5_04640C_A, C5_04770W_A, C5_05040W_A, C6_00270W_A, C6_00290W_A,
C6_01050W_A, C6_01080C_A, C6_01090C_A, C6_01220C_A, C6_01520W_A, C6_01550C_A, C6_01980C_A, C6_02090C_A, CMI1, C6_02160W_A, C6_02230W_A, C6_02250W_A, C6_02280W_A, C6_02300C_A, C6_02330W_A, C6_02420W_A, C6_02430W_A, C6_02660C_A, C6_02720C_A, C6_02790C_A, C6_02800W_A, C6_02810C_A, C6_02880W_A, C6_03090W_A, C6_03280W_A,
C6_03290W_A, C6_03330C_A, C6_03360C_A, C6_03460W_A, C6_03470W_A, C6_03800C_A, PHO80, C6_03880W_A, C6_03990C_A, C6_04080W_A, C6_04100W_A, C6_04180W_A, C6_04190C_A, C6_04230W_A, C6_04420W_A, C6_04530C_A, C7_00420C_A, C7_00430W_A, C7_00920C_A, C7_01040C_A, C7_01100C_A, C7_01130C_A, C7_02250W_A, C7_02360W_A, C7_02370W_A,
C7_02630W_A, EPT1, C7_02850W_A, C7_03030W_A, C7_03200C_A, C7_03210W_A, C7_03260C_A, C7_03270W_A, C7_03370C_A, C7_03380W_A, C7_03410C_A, C7_04210C_A, C7_04240C_A, CAK1, CAN2, CAS4, CAT1, CBF1, CBR1, CCE1, CCH1, CDC13, CDC20, CDC3, CDC39,
CDC5, CDG1, CDR11, CDS1, CEF1, CEF3, CEK1, CFL2, CHK1, CHO2, CHS4, CHS6, CIP1, CIRT4B, CMK2, COF1, COI1, COX19, COX4, COX7, CPA1, CPH2, CRD2, CRG1, CRH12,
CRZ2, CR_00110W_A, CR_00870C_A, CAB3, CR_00990W_A, PRP40, CR_01170W_A, CR_01630C_A, CR_01670W_A, CR_02270C_A, CR_02500W_A, CR_02510W_A, CR_02670C_A, CR_02680W_A, CR_02800C_A, CR_02890C_A, ATG13, CR_02940C_A, MRP21, CR_03110W_A, CR_03120W_A, CR_03470W_A, CR_03480W_A, CR_03530W_A, CR_03540W_A,
CR_03620C_A, CR_03690W_A, CR_03840C_A, CR_03870W_A, CR_04110W_A, RON1, CR_04500C_A, CR_04750W_A, CR_04770C_A, CR_04940W_A, CR_04970C_A, CR_04980C_A, CIS305, CR_05030W_A, CIS304, CR_05200C_A, CR_05210W_A, CR_05460W_A, CR_05480W_A, CR_05540C_A, CR_05800C_A, CR_06010W_A, CR_06020W_A, CR_06030C_A, CR_06040W_A,
CR_06380C_A, HRD1, CR_06520C_A, CR_06530W_A, CR_06650C_A, CR_07080W_A, CR_07140C_A, CR_07340C_A, CR_07350W_A, CR_07470W_A, CR_07480W_A, CR_07500W_A, CR_07640C_A, CR_07680C_A, CR_07690W_A, CR_07780W_A, CR_07820W_A, CR_07830C_A, CR_07840C_A, CR_07850W_A, CR_08310C_A, CR_08330W_A, CR_08480C_A, CR_08520C_A, CR_09330C_A,
UBC7, CR_09390C_A, CR_09410W_A, CR_09580C_A, CR_09590W_A, CR_09610C_A, CR_09620C_A, CR_09700W_A, CR_09750C_A, CR_10140W_A, PPP1, CR_10470C_A, CSE4, CSH1, CSK1, CSO99, CSR1, CST5, CTA4, CTF1, CTF18, CTM1, CTN1, CTN3, CTR2,
CWT1, CYK3, CYR1, CYS3, DAG7, DAL4, DAP2, DBF2, DBP2, DBP3, DCK1, DED1, DHH1, DIE2, DNM1, DOA4, DOS2, DOT4, DOT6, DPP1, DUG3, EAF6, EBP1, EBP7, ECM1,
ECM15, ECM17, ECM33, EFH1, EGD1, ELA1, EMP24, END3, ENO1, EPL1, ERD1, ERG1, ERG2, ERG28, ERG5, ERG7, ERG9, EXO84, FAA4, FAB1, FAD2, FAD3, FCR3, FGR12, FGR28,
FGR3, FGR32, FGR43, FGR46, FGR51, FGR6-1, FGR6-10, FGR6-3, FGR6-4, FIG1, FLC1, FLC3, FOX2, FRE7, FRP3, FTH1, FTR1, FUM12, FZO1, GAD1, GAP6, GAT1, GCA2, GCN1, GCN4,
GCN5, GCS1, GDS1, GEA2, GFA1, GIG1, GIT1, GLC3, GLK1, GLN1, GLN3, GLT1, GLY1, GND1, GPD1, GPH1, GPM2, GPX3, GRR1, GRX3, GSH2, GST3, GTR1, HAP41, HAT2,
HBR2, HEM3, HEX3, HGT16, HGT20, HGT3, HIP1, HIT1, HMS1, HMX1, HNM1, HOG1, HOL2, HOM2, HOS3, HRK1, HRR25, HTA2, HXK2, HYR1, IDH2, IFE2, IFF3, IFF5, IFF8,
IFF9, IHD2, ILV2, ILV3, ILV5, ILV6, INN1, INO1, INT1, IPK1, IRE1, IST2, ISW2, JEN1, KAR2, KAR3, KAR4, KEX2, KOG1, KRE6, KRR1, KTI11, KTR2, LAB5, LCB2,
LEU3, LEU42, LEU5, LIP5, LIP8, LSP1, LTE1, LTP1, LYS4, MAL2, MAM33, MAS2, MCM1, MCM2, MDH1, MDH1-3, MED21, MEP1, MET10, MET14, MET15, MET16, MET2, MET3, MET4,
MET6, MFA1, MIF2, MIT1, MLP1, MMD1, MNN1, MNN13, MNN22, MNN24, MNN4, MNS1, MNT4, MPT5, MRP17, MRPL3, MRPL33, MRS4, MRV4, MRV5, MSI3, MSS116, MSS4, MTG1, MTS1,
MUP1, MXR1, NAM7, NHP6A, NIK1, NIT2, NMD3, NOP1, NPL4, NPR1, NRG1, NRP1, OFD1, OFI1, OLE1, OLE2, OP4, OPI1, OPI3, OPT7, ORF298, OSM1, OST1, OYE23, PCD1,
PCT1, PDC11, PDK2, PDR16, PDX1, PEA2, PEP1, PET127, PEX13, PEX14, PEX22, PEX4, PEX7, PEX8, PFK1, PFK2, PGA1, PGA10, PGA11, PGA13, PGA15, PGA23, PGA28, PGA32, PGA44,
PGA49, PGA53, PGA54, PGA57, PGA59, PGI1, PHM5, PHO113, PHO15, PHO23, PHO4, PHO8, PHO81, PHO84, PHO86, PHO87, PIR1, PLB4.5, PMT6, POB3, POL2, POL3, POS5, POX1-3, PPS1,
PPZ1, PRE2, PRE3, PRE9, PRM9, PRR2, PRX1, PSA2, PSP1, PTC1, PTC6, PTC7, PUF3, PUS7, PYC2, QCR2, RAD51, RAM2, RAS1, RAS2, RAV2, RAX1, RBE1, RBF1, RBP1,
RBR3, RCE1, RCK2, RCT1, RDN18, RDN25, RDN5, RGS2, RHR2, RKI1, RME1, RMT2, RNH1, RNR1, ROD1, ROM2, RPA190, RPB8, RPC31, RPL10A, RPL11, RPL12, RPL14, RPL15A, RPL19A,
RPL2, RPL24A, RPL25, RPL27A, RPL30, RPL32, RPL35, RPL37B, RPL38, RPL39, RPL40B, RPL43A, RPL6, RPL7, RPO21, RPP0, RPP1A, RPP1B, RPP2A, RPS1, RPS10, RPS12, RPS14B, RPS17B, RPS18,
RPS21, RPS22A, RPS23A, RPS24, RPS25B, RPS26A, RPS27, RPS27A, RPS28B, RPS3, RPS5, RPS7A, RPS8A, RPT6, RRP15, RTF1, RVB2, RVS162, SAC1, SAC6, SAH1, SAM2, SAP2, SAR1, SBP1,
SCP1, SCT1, SCT2, SDS24, SEC1, SEC14, SEC18, SEC2, SEC24, SEC5, SEC65, SEC9, SEF1, SEF2, SEO1, SER33, SET1, SFU1, SGA1, SHM1, SIP5, SIT1, SKN1, SKO1, SLD1,
SMC1, SMC2, SMI1B, SMM1, SMP3, SNF2, SNG3, SNL1, SNM1, SOF1, SOK1, SPC19, SPE2, SPF1, SPO11, SPO72, SSC1, SSK1, SSN6, SSN8, SSP96, SSU1, SSU81, STB3, STE11,
STE2, STR2, STT4, SUI1, SUL2, SUP35, SWE1, TAZ1, TBP1, TDH3, TEA1, TEC1, TEF1, TEF4, TEL1, TEM1, TFC4, TFG1, TIF11, TIF4631, TIM21, TIM23, TLO11, TLO7, TLO8,
TMA19, TNA1, TOK1, TOS1, TOS4, TPK1, TPO2, TPS3, TRA1, TRM1, TRP1, TRP2, TRX1, TRY4, TRY5, TSC11, TSC2, TSR1, TUB4, TUS1, UBI3, UBP13, UGA3, UGA32, UGT51C1,
ULP2, URA2, URE2, USO6, UTP21, UTP22, UTR2, VAC7, VAN1, VCX1, VID21, VPS15, VPS16, VPS22, VPS28, VPS34, VPS41, VPS53, VTC3, VTI1, WOR2, WOR4, WSC2, XOG1, XUT1,
YCF1, YFH1, YHB1, YKU80, YMC2, YME1, YML6, YOX1, YPD1, YPT52, YRB1, YST1, ZCF11, ZCF14, ZCF16, ZCF21, ZCF30, ZCF39, ZCF5, ZCF8, ZRT2, ZWF1
